4-fluoro-N-methylaniline
Homo sapiens, Comparative Toxicogenomics Database, MeSH C081015

Interactions in context:
- [[FMO1 protein co-treated with NADP] results in increased metabolism of 4-fluoro-N-methylaniline] which results in increased chemical synthesis of 4-aminophenol (PMID 20369854)
- [[FMO1 protein co-treated with NADP] results in increased metabolism of 4-fluoro-N-methylaniline] which results in increased chemical synthesis of 4-fluoroaniline (PMID 20369854)
- [[FMO1 protein co-treated with NADP] results in increased metabolism of 4-fluoro-N-methylaniline] which results in increased chemical synthesis of 4-fluoro-N-methylaniline metabolite (PMID 20369854)
- [FMO1 protein co-treated with NADP] results in increased oxidation of 4-fluoro-N-methylaniline (PMID 20369854)
- [[FMO1 protein co-treated with NADP] results in increased oxidation of 4-fluoro-N-methylaniline] which results in increased chemical synthesis of N-methyl-4-aminophenol (PMID 20369854)
